TBX2
Type: protein
Organism: Homo sapiens
Identifier: Q13207
Protein name: T-box transcription factor TBX2

Targets:
1. TBX2 up-regulates Proliferation (phenotype) (indirect). PMID 24470334
2. TBX2 down-regulates Skeletal_muscle_differentiation (phenotype) (indirect). PMID 24470334
3. TBX2 down-regulates the activity of MYOD1 by binding. PMID 24470334
4. TBX2 down-regulates the activity of MYOG by binding. PMID 24470334
5. TBX2 represses the expression of CDKN1A by transcriptional regulation. PMID 25211658
6. TBX2 represses the expression of CDKN2A by transcriptional regulation. PMID 25211658